Disease: Manitoba oculotrichoanal syndrome
KEGG disease H00686
Category: Congenital malformation

Manitoba oculotrichoanal (MOTA) syndrome is a rare condition characterized by aberrant anterior hairline, upper-eyelid colobomas, hypertelorism, cryptophthalmos, a bifid or notched nose, and anal anomalies. MOTA syndrome is inherited in an autosomal recessive manner.

## Genes
  FREM1 (FRAS1 related extracellular matrix 1)

## Pathways
  Integrin signaling (hsa04518)

## Networks
  Integrin signaling (nt06548)

## Classification
  Human diseases in ICD-11 classification > 20 Developmental anomalies > Multiple developmental anomalies or syndromes > LD2F  Syndromes with multiple structural anomalies, without predominant body system involvement
  Pathway-based classification of diseases > Cellular processes > nt06548  Integrin signaling

## Cross-references
  ICD-11: LD2F.1Y
  MeSH: C536022
  OMIM: 248450

## References
  Li C et al. Manitoba Oculotrichoanal (MOTA) syndrome: report of eight new cases. Am J Med Genet A 143A:853-7 (2007) doi:10.1002/ajmg.a.31446
  Slavotinek AM et al. Manitoba-oculo-tricho-anal (MOTA) syndrome is caused by mutations in FREM1. J Med Genet 48:375-82 (2011) doi:10.1136/jmg.2011.089631
  Li C et al. Manitoba Oculotrichoanal Syndrome GeneReviews (1993)
